3-phenoxybenzoic acid
Mus musculus, Comparative Toxicogenomics Database, MeSH C017618

3-phenoxybenzoic acid results in increased expression of mRNA:
- Cyp4a10 (PMID 32040184)

Interactions in context:
- [diethyl phthalate co-treated with Dibutyl Phthalate co-treated with butylbenzyl phthalate co-treated with diisodecyl phthalate co-treated with bis(2-propylheptyl)phthalate co-treated with bisphenol A co-treated with 3,5,6-trichloro-2-pyridinol co-treated with 3-phenoxybenzoic acid co-treated with Dichlorodiphenyl Dichloroethylene] results in increased expression of CRH mRNA (PMID 32518293)
- [diethyl phthalate co-treated with Dibutyl Phthalate co-treated with butylbenzyl phthalate co-treated with diisodecyl phthalate co-treated with bis(2-propylheptyl)phthalate co-treated with bisphenol A co-treated with 3,5,6-trichloro-2-pyridinol co-treated with 3-phenoxybenzoic acid co-treated with Dichlorodiphenyl Dichloroethylene] results in decreased expression of CRHR1 mRNA (PMID 32518293)
- [diethyl phthalate co-treated with Dibutyl Phthalate co-treated with butylbenzyl phthalate co-treated with diisodecyl phthalate co-treated with bis(2-propylheptyl)phthalate co-treated with bisphenol A co-treated with 3,5,6-trichloro-2-pyridinol co-treated with 3-phenoxybenzoic acid co-treated with Dichlorodiphenyl Dichloroethylene] results in decreased expression of CYP11A1 mRNA (PMID 32518293)
- [diethyl phthalate co-treated with Dibutyl Phthalate co-treated with butylbenzyl phthalate co-treated with diisodecyl phthalate co-treated with bis(2-propylheptyl)phthalate co-treated with bisphenol A co-treated with 3,5,6-trichloro-2-pyridinol co-treated with 3-phenoxybenzoic acid co-treated with Dichlorodiphenyl Dichloroethylene] results in decreased expression of CYP11B1 mRNA (PMID 32518293)
- [diethyl phthalate co-treated with Dibutyl Phthalate co-treated with butylbenzyl phthalate co-treated with diisodecyl phthalate co-treated with bis(2-propylheptyl)phthalate co-treated with bisphenol A co-treated with 3,5,6-trichloro-2-pyridinol co-treated with 3-phenoxybenzoic acid co-treated with Dichlorodiphenyl Dichloroethylene] results in increased expression of ESR2 mRNA (PMID 32518293)
- [diethyl phthalate co-treated with Dibutyl Phthalate co-treated with butylbenzyl phthalate co-treated with diisodecyl phthalate co-treated with bis(2-propylheptyl)phthalate co-treated with bisphenol A co-treated with 3,5,6-trichloro-2-pyridinol co-treated with 3-phenoxybenzoic acid co-treated with Dichlorodiphenyl Dichloroethylene] results in increased expression of FKBP5 mRNA (PMID 32518293)
- [diethyl phthalate co-treated with Dibutyl Phthalate co-treated with butylbenzyl phthalate co-treated with diisodecyl phthalate co-treated with bis(2-propylheptyl)phthalate co-treated with bisphenol A co-treated with 3,5,6-trichloro-2-pyridinol co-treated with 3-phenoxybenzoic acid co-treated with Dichlorodiphenyl Dichloroethylene] results in decreased expression of GRIN2B mRNA (PMID 32518293)
- [diethyl phthalate co-treated with Dibutyl Phthalate co-treated with butylbenzyl phthalate co-treated with diisodecyl phthalate co-treated with bis(2-propylheptyl)phthalate co-treated with bisphenol A co-treated with 3,5,6-trichloro-2-pyridinol co-treated with 3-phenoxybenzoic acid co-treated with Dichlorodiphenyl Dichloroethylene] affects the expression of HTR1A mRNA (PMID 32518293)
- [diethyl phthalate co-treated with Dibutyl Phthalate co-treated with butylbenzyl phthalate co-treated with diisodecyl phthalate co-treated with bis(2-propylheptyl)phthalate co-treated with bisphenol A co-treated with 3,5,6-trichloro-2-pyridinol co-treated with 3-phenoxybenzoic acid co-treated with Dichlorodiphenyl Dichloroethylene] results in increased expression of HTR2A mRNA (PMID 32518293)
- [diethyl phthalate co-treated with Dibutyl Phthalate co-treated with butylbenzyl phthalate co-treated with diisodecyl phthalate co-treated with bis(2-propylheptyl)phthalate co-treated with bisphenol A co-treated with 3,5,6-trichloro-2-pyridinol co-treated with 3-phenoxybenzoic acid co-treated with Dichlorodiphenyl Dichloroethylene] results in decreased expression of MC2R mRNA (PMID 32518293)
- [diethyl phthalate co-treated with Dibutyl Phthalate co-treated with butylbenzyl phthalate co-treated with diisodecyl phthalate co-treated with bis(2-propylheptyl)phthalate co-treated with bisphenol A co-treated with 3,5,6-trichloro-2-pyridinol co-treated with 3-phenoxybenzoic acid co-treated with Dichlorodiphenyl Dichloroethylene] affects the expression of NR3C1 mRNA (PMID 32518293)
- [diethyl phthalate co-treated with Dibutyl Phthalate co-treated with butylbenzyl phthalate co-treated with diisodecyl phthalate co-treated with bis(2-propylheptyl)phthalate co-treated with bisphenol A co-treated with 3,5,6-trichloro-2-pyridinol co-treated with 3-phenoxybenzoic acid co-treated with Dichlorodiphenyl Dichloroethylene] results in decreased expression of NR3C2 mRNA (PMID 32518293)
- [diethyl phthalate co-treated with Dibutyl Phthalate co-treated with butylbenzyl phthalate co-treated with diisodecyl phthalate co-treated with bis(2-propylheptyl)phthalate co-treated with bisphenol A co-treated with 3,5,6-trichloro-2-pyridinol co-treated with 3-phenoxybenzoic acid co-treated with Dichlorodiphenyl Dichloroethylene] results in increased expression of OXT mRNA (PMID 32518293)
- [diethyl phthalate co-treated with Dibutyl Phthalate co-treated with butylbenzyl phthalate co-treated with diisodecyl phthalate co-treated with bis(2-propylheptyl)phthalate co-treated with bisphenol A co-treated with 3,5,6-trichloro-2-pyridinol co-treated with 3-phenoxybenzoic acid co-treated with Dichlorodiphenyl Dichloroethylene] results in increased expression of OXTR mRNA (PMID 32518293)
- 3-phenoxybenzoic acid inhibits the reaction [Hydrocortisone results in increased expression of TSC22D3 mRNA] (PMID 26647222)

Effects on cell and tissue processes:
- 3-phenoxybenzoic acid results in increased DNA synthesis involved in DNA replication, in Hepatocytes (PMID 32040184)
- 3-phenoxybenzoic acid results in increased negative regulation of cell population proliferation, in RAW 264.7 Cells (PMID 29040392)
- Acetylcysteine inhibits the reaction [3-phenoxybenzoic acid results in increased negative regulation of cell population proliferation], in RAW 264.7 Cells (PMID 29040392)
- 3-phenoxybenzoic acid results in increased negative regulation of cytokine production, in RAW 264.7 Cells (PMID 29040392)
- 3-phenoxybenzoic acid results in increased negative regulation of phagocytosis, in RAW 264.7 Cells (PMID 29040392)
- 3-phenoxybenzoic acid inhibits the reaction [Lipopolysaccharides results in increased positive regulation of cytokine production], in RAW 264.7 Cells (PMID 29040392)
- 3-phenoxybenzoic acid results in increased positive regulation of intrinsic apoptotic signaling pathway, in RAW 264.7 Cells (PMID 29040392)
- Acetylcysteine inhibits the reaction [3-phenoxybenzoic acid results in increased positive regulation of intrinsic apoptotic signaling pathway], in RAW 264.7 Cells (PMID 29040392)
- [diethyl phthalate co-treated with Dibutyl Phthalate co-treated with butylbenzyl phthalate co-treated with diisodecyl phthalate co-treated with bis(2-propylheptyl)phthalate co-treated with bisphenol A co-treated with 3,5,6-trichloro-2-pyridinol co-treated with 3-phenoxybenzoic acid co-treated with Dichlorodiphenyl Dichloroethylene] results in increased positive regulation of locomotion involved in locomotory behavior (PMID 32518293)
- [diethyl phthalate co-treated with Dibutyl Phthalate co-treated with butylbenzyl phthalate co-treated with diisodecyl phthalate co-treated with bis(2-propylheptyl)phthalate co-treated with bisphenol A co-treated with 3,5,6-trichloro-2-pyridinol co-treated with 3-phenoxybenzoic acid co-treated with Dichlorodiphenyl Dichloroethylene] results in increased positive regulation of organ growth, in Adrenal Glands (PMID 32518293)
- 3-phenoxybenzoic acid results in increased positive regulation of reactive oxygen species biosynthetic process, in RAW 264.7 Cells (PMID 29040392)
- 3-phenoxybenzoic acid affects regulation of transcription from RNA polymerase II promoter in response to oxidative stress, in RAW 264.7 Cells (PMID 29040392)
- [diethyl phthalate co-treated with Dibutyl Phthalate co-treated with butylbenzyl phthalate co-treated with diisodecyl phthalate co-treated with bis(2-propylheptyl)phthalate co-treated with bisphenol A co-treated with 3,5,6-trichloro-2-pyridinol co-treated with 3-phenoxybenzoic acid co-treated with Dichlorodiphenyl Dichloroethylene] results in decreased social behavior (PMID 32518293)
- [diethyl phthalate co-treated with Dibutyl Phthalate co-treated with butylbenzyl phthalate co-treated with diisodecyl phthalate co-treated with bis(2-propylheptyl)phthalate co-treated with bisphenol A co-treated with 3,5,6-trichloro-2-pyridinol co-treated with 3-phenoxybenzoic acid co-treated with Dichlorodiphenyl Dichloroethylene] affects swimming behavior (PMID 32518293)
